Smad-dependent signaling and Smad-independent BMP signaling originate from distinct endocytic routes of the BMP receptors
Different Routes of Bone Morphogenic Protein (BMP) Receptor Endocytosis Influence BMP Signaling  . Anke Hartung, et al. Mol Cell Biol. 2006 Oct;26(20):7791-7805. PMC1636853, F10

Smad-dependent signaling and Smad-independent BMP signaling originate from distinct endocytic routes of the BMP receptors. Smad-dependent signaling is initiated upon BMP-2 binding to PFCs, which exist in an inactive state at the cell surface prior to ligand binding (). Activation of this signaling cascade by BMP-2 binding results in the phosphorylation of Smad1/5 by the type I receptor. This step in Smad signaling occurs while the receptors reside at the plasma membrane; inhibition of endocytosis (treatment with chlorpromazine or expression of dominant negative dynamin) does not affect BMP-2-mediated Smad phosphorylation. Subsequent endocytosis of the receptors through CCPs, however, is needed to transmit the Smad signal into the nucleus to control the transcriptional activity of target genes. Treatment with lovastatin to perturb cholesterol-dependent plasma membrane regions does not affect Smad signaling but reduces BMP-2-mediated ALP induction through a Smad-independent cascade. This signaling pathway is initiated by the binding of BMP-2 to high-affinity BRI, and a subsequent recruitment of BRII into the signaling receptor complex BISC occurs (). From the data presented here, we conclude that Smad-independent signaling resulting in ALP induction starts from receptors (BISCs) residing in cholesterol-enriched plasma membrane regions.

Text mining of the figure suggests these Homo sapiens genes: BMP8A, SMAD5, BMP10, GDF5, BMP15, SMAD9, CFP, BMP5, GDF3, BMP2, SMAD4, BMP8B, SMAD7, SMAD1, GDF2, GDF6, BMP4, GDF7, SMAD6, SMAD3, SMAD2, BMP1, BMP7, BMP6, BMP3, GDF1
